EC 5.3.1.1: triose-phosphate isomerase (BRENDA) (part 1 of 10)
Reaction: D-glyceraldehyde 3-phosphate = glycerone phosphate
Class: Isomerases > Intramolecular oxidoreductases > Interconverting aldoses and ketoses, and related compounds
Synonyms: Isomerase, triose phosphate, Phosphotriose isomerase, Triose phosphoisomerase, Triose phosphate mutase, Triose phosphate isomerase, Triosephosphate isomerase, vTIM, PfTIM, TIM, Triosephosphate mutase, monoTIM, TpI, CP 25, Lactacin B inducer protein, D-glyceraldehyde-3-phosphate ketol-isomerase, PfuTIM, GlTIM, cytoplasmic TPI, cTPI, cytoplasmic triosephosphate isomerase, plastidic triosephosphate isomerase, plastidic TPI, pTPI, TcTIM, cytoTPI, SSO2592, TonTIM, TIM1, TIM2, TPI1, TpiA, CTIMC
BRENDA pathways: chorismate metabolism; glycolysis; photosynthesis
KEGG pathways: Biosynthesis of secondary metabolites; Carbon fixation in photosynthetic organisms; Fructose and mannose metabolism; Glycolysis / Gluconeogenesis; Inositol phosphate metabolism; Microbial metabolism in diverse environments; Propanoate metabolism
MetaCyc pathways: Calvin-Benson-Bassham cycle; formaldehyde assimilation III (dihydroxyacetone cycle); gluconeogenesis I; gluconeogenesis II (Methanobacterium thermoautotrophicum); gluconeogenesis III; glycerol degradation to butanol; glycolysis I (from glucose 6-phosphate); glycolysis II (from fructose 6-phosphate); glycolysis III (from glucose); glycolysis IV; glycolysis V (Pyrococcus); sucrose degradation V (sucrose alpha-glucosidase)

Protein in Trypanosoma brucei: studied in [Misset 1984, Lambeir 1987, Gomez-Puyou 1995, Henze 1994, Noble 1993, Borchert 1993, Kuntz 1992, Landa 1997, Ostoa-Saloma 1997, Borchert 1994, Hernandez-Alcantara 2002, Olivares-Illana 2006, Zomosa-Signoret 2007, Cabrera 2008, Galland 2010, Garcia-Torres 2011]; P04789 (brucei TIM) [Kursula 2002]; P04789 [Casteleijn 2006, Alahuhta 2008a, Alahuhta 2008b]
Reaction and mechanism in Trypanosoma brucei: D-Glyceraldehyde 3-phosphate = glycerone phosphate (upon binding of ligand, the side chain of Glu167 flips from the inactive swung-out to the active swung-in conformation. A concerted movement of loop 6 and loop 7 from unliganded-open to liganded-closed is facilitated by the interactions of the phosphate moiety with loop 7. Rotation of the Gly211-Gly212 peptide plane of 90° is involved in this concerted movement) [Casteleijn 2006]
Natural substrates and products in Trypanosoma brucei: D-Glyceraldehyde 3-phosphate -> Glycerone phosphate [Galland 2010]; D-Glyceraldehyde 3-phosphate <=> Glycerone phosphate [Garcia-Torres 2011]
Substrates and products in Trypanosoma brucei: D-Glyceraldehyde 3-phosphate -> Glycerone phosphate [Misset 1984, Gomez-Puyou 1995, Henze 1994, Noble 1993, Kuntz 1992, Landa 1997, Ostoa-Saloma 1997, Borchert 1994]; D-Glyceraldehyde 3-phosphate -> Glycerone phosphate (r) [Lambeir 1987, Borchert 1993]; D-Glyceraldehyde 3-phosphate <=> Glycerone phosphate [Hernandez-Alcantara 2002, Kursula 2002]; glycerone phosphate -> methylglyoxal + phosphate [Hernandez-Alcantara 2002]; D-glyceraldehyde 3-phosphate -> dihydroxyacetone phosphate [Casteleijn 2006, Zomosa-Signoret 2007, Alahuhta 2008a, Cabrera 2008]
Inhibitors (-) in Trypanosoma brucei: AsO43- [Lambeir 1987, Casteleijn 2006, Alahuhta 2008a]; p-hydroxymercuribenzoate [Lambeir 1987]; phosphate [Lambeir 1987]; phosphoenolpyruvate [Lambeir 1987]; Phosphoglycolate (2-phosphoglycolate) [Lambeir 1987]; SO42- [Lambeir 1987]; suramin [Lambeir 1987]; methyl methanethiosulfonate (derivatizes Cys14 to a methyl sulfide) [Gomez-Puyou 1995]; cyclo[Trp-Phe-D-Pro-Phe-Phe-Lys(benzyloxycarbonyl)-] [Kuntz 1992]; cyclo[Trp-Tyr(OSO3Na)-D-Phe-Thr(OSO3Na)-Lys(benzyloxycarbonyl)-] (noncompetitive, reversible) [Kuntz 1992]; methyl methanethiosulfonate (the sensitivity of enzyme from Trypanosoma cruzi is about 40times higher than that of Trypanosoma brucei and 200times higher than that of Leishmania mexicana) [Ostoa-Saloma 1997]; 2-Phosphoglycolate [Hernandez-Alcantara 2002, Casteleijn 2006, Alahuhta 2008a]; 2,2'-methylenebis(1,3-benzothiazole) (irreversible inactivation) [Olivares-Illana 2006]; 6,6'-bi-1,3-benzothiazole-2,2'-diamine (irreversible inactivation. Not inhibitory on human, yeast, chicken, Plasmodium falciparum, and Entamoeba histolytica enzyme) [Olivares-Illana 2006]; methylmethane thiosulfonate (modification at C15 in the dimer interface, inducing abolition of catalysis and structural changes. Susceptibility of Trypanosoma cruzi enzyme to modification of C15 is nearly 100fold higher than susceptibility of C15 of Trypanosoma brucei) [Zomosa-Signoret 2007]; 4,4'-Dithiopyridine [Garcia-Torres 2011]; 5,5'-dithiobis(2-nitrobenzoate) [Garcia-Torres 2011]; methylmethane thiosulfonate (60% residual activity at 0.1 mM) [Garcia-Torres 2011]; N-ethylmaleimide [Garcia-Torres 2011]
Ki in Trypanosoma brucei: 0.024 mM for 2-Phosphoglycolate (wild-type enzyme) [Hernandez-Alcantara 2002]; 0.076 mM for 2-Phosphoglycolate (mutant enzyme C14F) [Hernandez-Alcantara 2002]; 0.05 mM for 2-Phosphoglycolate (wild-type, 25°C, pH 7.6) [Casteleijn 2006]; 0.3 mM for 2-Phosphoglycolate (mutant P168A, 25°C, pH 7.6) [Casteleijn 2006]; 4.9 mM for AsO43- (wild-type, 25°C, pH 7.6) [Casteleijn 2006]; 5.8 mM for AsO43- (mutant P168A, 25°C, pH 7.6) [Casteleijn 2006]; 0.05 mM for 2-Phosphoglycolate (wild-type, pH 7.6, 25°C) [Alahuhta 2008a]; 0.17 mM for 2-Phosphoglycolate (monomeric mutant A178L, pH 7.6, 25°C) [Alahuhta 2008a]; 0.39 mM for 2-Phosphoglycolate (mutant A178L, pH 7.6, 25°C) [Alahuhta 2008a]; 4.9 mM for AsO43- (wild-type, pH 7.6, 25°C) [Alahuhta 2008a]; 5.1 mM for AsO43- (monomeric wild-type, pH 7.6, 25°C) [Alahuhta 2008a]; 7.8 mM for AsO43- (mutant A178L, pH 7.6, 25°C) [Alahuhta 2008a]; 17.9 mM for AsO43- (monomeric mutant A178L, pH 7.6, 25°C) [Alahuhta 2008a]
KM in Trypanosoma brucei: 0.25 mM for D-glyceraldehyde 3-phosphate (D-glyceraldehyde 3-phosphate) [Lambeir 1987, Borchert 1993]; 1.2 mM for glycerone phosphate [Lambeir 1987, Borchert 1993]; 0.19 mM for D-glyceraldehyde 3-phosphate (recombinant wild-type enzyme) [Borchert 1993]; 1.1 mM for glycerone phosphate (recombinant wild-type enzyme) [Borchert 1993]; 0.6 mM for D-glyceraldehyde 3-phosphate (D-glyceraldehyde 3-phosphate) [Ostoa-Saloma 1997]; 0.32 mM for D-glyceraldehyde 3-phosphate (pH 7.4, 25°C, mutant enzyme C14T) [Hernandez-Alcantara 2002]; 0.33 mM for D-glyceraldehyde 3-phosphate (pH 7.4, 25°C, mutant enzyme C14P) [Hernandez-Alcantara 2002]; 0.35 mM for D-glyceraldehyde 3-phosphate (pH 7.4, 25°C, wild-type enzyme) [Hernandez-Alcantara 2002]; 0.42 mM for D-glyceraldehyde 3-phosphate (pH 7.4, 25°C, mutant enzyme C14V) [Hernandez-Alcantara 2002]; 0.43 mM for D-glyceraldehyde 3-phosphate (pH 7.4, 25°C, mutant enzyme C14A) [Hernandez-Alcantara 2002]; 0.5 mM for D-glyceraldehyde 3-phosphate (pH 7.4, 25°C, mutant enzyme C14S) [Hernandez-Alcantara 2002]; 3.6 mM for D-glyceraldehyde 3-phosphate (pH 7.4, 25°C, mutant enzyme C14F) [Hernandez-Alcantara 2002]; 0.24 mM for D-glyceraldehyde 3-phosphate (mutant enzyme S227A) [Kursula 2002]; 0.25 mM for D-glyceraldehyde 3-phosphate (wild-type enzyme) [Kursula 2002]; 0.28 mM for D-glyceraldehyde 3-phosphate (mutant enzyme S227N) [Kursula 2002]; 0.34 mM for D-glyceraldehyde 3-phosphate (mutant enzyme R191S) [Kursula 2002]; 0.67 mM for glycerone phosphate (mutant enzyme R191A) [Kursula 2002]; 0.7 mM for glycerone phosphate (mutant enzyme D227N) [Kursula 2002]; 0.9 mM for glycerone phosphate (mutant enzyme D227A) [Kursula 2002]; 1 mM for glycerone phosphate (wild-type enzyme) [Kursula 2002]; 1.1 mM for D-glyceraldehyde 3-phosphate (mutant enzyme R191A) [Kursula 2002]; 1.6 mM for glycerone phosphate (mutant enzyme R191S) [Kursula 2002]; 0.16 mM for D-glyceraldehyde 3-phosphate (mutant P168A, 25°C, pH 7.6) [Casteleijn 2006]; 0.26 mM for D-glyceraldehyde 3-phosphate (wild-type, 25°C, pH 7.6) [Casteleijn 2006]; 0.5 mM for dihydroxyacetone phosphate (mutant P168A, 25°C, pH 7.6) [Casteleijn 2006]; 0.9 mM for dihydroxyacetone phosphate (wild-type, 25°C, pH 7.6) [Casteleijn 2006]; 0.18 mM for D-glyceraldehyde 3-phosphate (mutant E168D, pH 7.4, 25°C) [Zomosa-Signoret 2007]; 0.28 mM for D-glyceraldehyde 3-phosphate (in complex with mutant C15A of Trypanosoma cruzi enzyme, pH 7.4, 25°C) [Zomosa-Signoret 2007]; 0.31 mM for D-glyceraldehyde 3-phosphate (in complex with monomer from Trypanosoma cruzi, pH 7.4, 25°C) [Zomosa-Signoret 2007]
KM in Trypanosoma brucei: 0.46 mM for D-glyceraldehyde 3-phosphate (wild-type, pH 7.4, 25°C) [Zomosa-Signoret 2007]; 0.62 mM for D-glyceraldehyde 3-phosphate (in complex with mutant C15A of Trypanosoma cruzi enzyme, after modification by methylmethane thiosulfonate, pH 7.4, 25°C) [Zomosa-Signoret 2007]; 0.69 mM for D-glyceraldehyde 3-phosphate (mutant E168D in complex with mutant C15A of Trypanosoma cruzi, pH 7.4, 25°C) [Zomosa-Signoret 2007]; 0.26 mM for D-glyceraldehyde 3-phosphate (wild-type, pH 7.6, 25°C) [Alahuhta 2008a]; 0.61 mM for D-glyceraldehyde 3-phosphate (mutant A178L, pH 7.6, 25°C) [Alahuhta 2008a]; 0.9 mM for dihydroxyacetone phosphate (wild-type, pH 7.6, 25°C) [Alahuhta 2008a]; 1.4 mM for dihydroxyacetone phosphate (mutant A178L, pH 7.6, 25°C) [Alahuhta 2008a]; 3.3 mM for D-glyceraldehyde 3-phosphate (monomeric mutant A178L, pH 7.6, 25°C) [Alahuhta 2008a]; 3.8 mM for D-glyceraldehyde 3-phosphate (monomeric wild-type, pH 7.6, 25°C) [Alahuhta 2008a]; 7.6 mM for dihydroxyacetone phosphate (monomeric wild-type, pH 7.6, 25°C) [Alahuhta 2008a]; 9.3 mM for dihydroxyacetone phosphate (monomeric mutant A178L, pH 7.6, 25°C) [Alahuhta 2008a]; 0.14 mM for D-glyceraldehyde 3-phosphate (mutant C14S/A73C, 25°C, pH 7.4) [Cabrera 2008]; 0.35 mM for D-glyceraldehyde 3-phosphate (mutant C14S/S71C, 25°C, pH 7.4) [Cabrera 2008]; 0.38 mM for D-glyceraldehyde 3-phosphate (wild-type, 25°C, pH 7.4) [Cabrera 2008]; 0.48 mM for D-glyceraldehyde 3-phosphate (mutant C14S/S79C, 25°C, pH 7.4) [Cabrera 2008]; 0.5 mM for D-glyceraldehyde 3-phosphate (mutant C14S, 25°C, pH 7.4) [Cabrera 2008]; 0.75 mM for D-glyceraldehyde 3-phosphate (mutant C14S/A69C, 25°C, pH 7.4) [Cabrera 2008]; 0.45 mM for D-glyceraldehyde 3-phosphate (in 100 mM TEA, 10 mM EDTA, pH 7.4, at 25°C) [Garcia-Torres 2011]
kcat in Trypanosoma brucei: 1080 s-1 for glycerone phosphate [Lambeir 1987, Borchert 1993]; 6170 s-1 for D-glyceraldehyde 3-phosphate [Lambeir 1987, Borchert 1993]; 1000 s-1 for glycerone phosphate (recombinant enzyme) [Borchert 1993]; 6000 s-1 for D-glyceraldehyde 3-phosphate (recombinant enzyme) [Borchert 1993]; 1.9 s-1 for D-glyceraldehyde 3-phosphate (pH 7.4, 25°C, mutant enzyme C14F) [Hernandez-Alcantara 2002]; 3667 s-1 for D-glyceraldehyde 3-phosphate (pH 7.4, 25°C, mutant enzyme C14P) [Hernandez-Alcantara 2002]; 3670 s-1 for D-glyceraldehyde 3-phosphate (pH 7.4, 25°C, mutant enzyme C14P) [Hernandez-Alcantara 2002]; 3830 s-1 for D-glyceraldehyde 3-phosphate (pH 7.4, 25°C, mutant enzyme C14T) [Hernandez-Alcantara 2002]; 3833 s-1 for D-glyceraldehyde 3-phosphate (pH 7.4, 25°C, mutant enzyme C14T) [Hernandez-Alcantara 2002]; 4000 s-1 for D-glyceraldehyde 3-phosphate (pH 7.4, 25°C, mutant enzyme C14V) [Hernandez-Alcantara 2002]; 4330 s-1 for D-glyceraldehyde 3-phosphate (pH 7.4, 25°C, wild-type enzyme) [Hernandez-Alcantara 2002]; 4333 s-1 for D-glyceraldehyde 3-phosphate (pH 7.4, 25°C, wild-type enzyme) [Hernandez-Alcantara 2002]; 5000 s-1 for D-glyceraldehyde 3-phosphate (pH 7.4, 25°C, mutant enzyme C14S) [Hernandez-Alcantara 2002]; 5167 s-1 for D-glyceraldehyde 3-phosphate (pH 7.4, 25°C, mutant enzyme C14A) [Hernandez-Alcantara 2002]; 5170 s-1 for D-glyceraldehyde 3-phosphate (pH 7.4, 25°C, mutant enzyme C14A) [Hernandez-Alcantara 2002]; 63 s-1 for glycerone phosphate (mutant enzyme R191A) [Kursula 2002]; 180 s-1 for glycerone phosphate (mutant enzyme D227A) [Kursula 2002]; 200 s-1 for glycerone phosphate (mutant enzyme D227N) [Kursula 2002]; 240 s-1 for glycerone phosphate (mutant enzyme R191S) [Kursula 2002]; 1000 s-1 for glycerone phosphate (wild-type enzyme) [Kursula 2002]; 1600 s-1 for D-glyceraldehyde 3-phosphate (mutant enzyme S227N) [Kursula 2002]; 2500 s-1 for D-glyceraldehyde 3-phosphate (mutant enzymeR191A) [Kursula 2002]; 2600 s-1 for D-glyceraldehyde 3-phosphate (mutant enzyme S227A) [Kursula 2002]; 4000 s-1 for D-glyceraldehyde 3-phosphate (mutant enzyme R191S) [Kursula 2002]; 6000 s-1 for D-glyceraldehyde 3-phosphate (wild-type enzyme) [Kursula 2002]; 19 s-1 for dihydroxyacetone phosphate (mutant P168A, 25°C, pH 7.6) [Casteleijn 2006]; 60 s-1 for D-glyceraldehyde 3-phosphate (mutant P168A, 25°C, pH 7.6) [Casteleijn 2006]; 645 s-1 for dihydroxyacetone phosphate (wild-type, 25°C, pH 7.6) [Casteleijn 2006]; 3570 s-1 for D-glyceraldehyde 3-phosphate (wild-type, 25°C, pH 7.6) [Casteleijn 2006]
kcat in Trypanosoma brucei: 11 s-1 for D-glyceraldehyde 3-phosphate (mutant E168D, pH 7.4, 25°C) [Zomosa-Signoret 2007]; 750 s-1 for D-glyceraldehyde 3-phosphate (mutant E168D in complex with mutant C15A of Trypanosoma cruzi, pH 7.4, 25°C) [Zomosa-Signoret 2007]; 833 s-1 for D-glyceraldehyde 3-phosphate (in complex with mutant C15A of Trypanosoma cruzi enzyme, after modification by methylmethane thiosulfonate, pH 7.4, 25°C) [Zomosa-Signoret 2007]; 2170 s-1 for D-glyceraldehyde 3-phosphate (in complex with mutant C15A of Trypanosoma cruzi enzyme, pH 7.4, 25°C) [Zomosa-Signoret 2007]; 5000 s-1 for D-glyceraldehyde 3-phosphate (in complex with monomer from Trypanosoma cruzi, pH 7.4, 25°C) [Zomosa-Signoret 2007]; 5170 s-1 for D-glyceraldehyde 3-phosphate (wild-type, pH 7.4, 25°C) [Zomosa-Signoret 2007]; 0.06 s-1 for dihydroxyacetone phosphate (monomeric mutant A178L, pH 7.6, 25°C) [Alahuhta 2008a]; 0.25 s-1 for D-glyceraldehyde 3-phosphate (monomeric mutant A178L, pH 7.6, 25°C) [Alahuhta 2008a]; 0.8 s-1 for dihydroxyacetone phosphate (monomeric wild-type, pH 7.6, 25°C) [Alahuhta 2008a]; 2.2 s-1 for D-glyceraldehyde 3-phosphate (monomeric wild-type, pH 7.6, 25°C) [Alahuhta 2008a]; 500 s-1 for dihydroxyacetone phosphate (mutant A178L, pH 7.6, 25°C) [Alahuhta 2008a]; 800 s-1 for dihydroxyacetone phosphate (wild-type, pH 7.6, 25°C) [Alahuhta 2008a]; 4400 s-1 for D-glyceraldehyde 3-phosphate (wild-type, pH 7.6, 25°C) [Alahuhta 2008a]; 5300 s-1 for D-glyceraldehyde 3-phosphate (mutant A178L, pH 7.6, 25°C) [Alahuhta 2008a]; 483 s-1 for D-glyceraldehyde 3-phosphate (mutant C14S/A73C, 25°C, pH 7.4) [Cabrera 2008]; 2600 s-1 for D-glyceraldehyde 3-phosphate (mutant C14S/A69C, 25°C, pH 7.4) [Cabrera 2008]; 2967 s-1 for D-glyceraldehyde 3-phosphate (mutant C14S/S79C, 25°C, pH 7.4) [Cabrera 2008]; 3200 s-1 for D-glyceraldehyde 3-phosphate (mutant C14S/S71C, 25°C, pH 7.4) [Cabrera 2008]; 4183 s-1 for D-glyceraldehyde 3-phosphate (wild-type, 25°C, pH 7.4) [Cabrera 2008]; 5133 s-1 for D-glyceraldehyde 3-phosphate (mutant C14S, 25°C, pH 7.4) [Cabrera 2008]; 5167 s-1 for D-glyceraldehyde 3-phosphate (in 100 mM TEA, 10 mM EDTA, pH 7.4, at 25°C) [Garcia-Torres 2011]
kcat/KM in Trypanosoma brucei: 11500 mM-1 s-1 for D-glyceraldehyde 3-phosphate (in 100 mM TEA, 10 mM EDTA, pH 7.4, at 25°C) [Garcia-Torres 2011]
Specific activity in Trypanosoma brucei: 2500 µmol/min/mg (recombinant wild-type enzyme) [Borchert 1993]
Localisation in Trypanosoma brucei: glycosome [Misset 1984]; glycosome (analysis of the TPI import signal) [Galland 2010]
Variants in Trypanosoma brucei: C14L (Cys14Leu mutant has the tendency to aggregate, reduced stability and altered kinetics) [Gomez-Puyou 1995]; H47N (mutant His47Asn, dimer is considerably less stable than wild-type trypanosomal enzyme) [Borchert 1993]; wild-type enzyme consists of two identical subunits that form a very tight dimer involving interactions of 32 residues of each subunit. By replacing 15 residues of the major interface loop by another 8-residue fragment, a variant is constructed that is a stable and monomeric protein with TIM activity, monoTIM. The turnover numer of the monomeric form is 100fold lower [Borchert 1994]; C14A (the KM-value for D-glyceraldehyde 3-phosphate is 1.2fold higher than the value for the wild-type enzyme. The KM-value for glycerone phosphate is 90% of the value for the wild-type enzyme. The turnover number for D-glyceraldehyde 3-phosphate is 1.2fold higher than the value for the wild-type enzyme. The turnover-number for glycerone phosphate is comparable to the value for the wild-type enzyme) [Hernandez-Alcantara 2002]; C14F (the Ki-value for 3-phosphoglycolate is nearly 3times higher than the Ki-value for the wild-type enzyme. The ratio of elimination to isomerization reactions is higher than in the wild-type enzyme. The KM-value for D-glyceraldehyde 3-phosphate is 10.2fold higher than the value for the wild-type enzyme. The KM-value for glycerone phosphate is 2.7fold higher than the value for the wild-type enzyme. The turnover number for D-glyceraldehyde 3-phosphate is 2280fold lower than the value for the wild-type enzyme. The turnover-number for glycerone phosphate is 3000fold lower than the value for the wild-type enzyme) [Hernandez-Alcantara 2002]; C14P (the KM-value for D-glyceraldehyde 3-phosphate is 94% of the value for the wild-type enzyme. The KM-value for glycerone phosphate is 58% of the value for the wild-type enzyme. The turnover number for D-glyceraldehyde 3-phosphate is 85% of the value for the wild-type enzyme. The turnover-number for glycerone phosphate is 81% of the value for the wild-type enzyme) [Hernandez-Alcantara 2002]; C14S (the KM-value for D-glyceraldehyde 3-phosphate is 1.4fold higher than the value for the wild-type enzyme. The KM-value for glycerone phosphate is identical to the value of the wild-type value. The turnover number for D-glyceraldehyde 3-phosphate is 1.15fold higher than the value for the wild-type enzyme. The turnover-number for glycerone phosphate is nearly identical to the value of the wild-type enzyme) [Hernandez-Alcantara 2002]
Variants in Trypanosoma brucei: C14T (the KM-value for D-glyceraldehyde 3-phosphate is 1.2fold higher than the value for the wild-type enzyme. The KM-value for glycerone phosphate is 79% of the value of the wild-type enzyme. The turnover number for D-glyceraldehyde 3-phosphate is 92% of the value for the wild-type enzyme. The turnover-number for glycerone phosphate is 92% of the value of the wild-type enzyme) [Hernandez-Alcantara 2002]; D227A (mutant enzyme with reduced stability to 3.2 M guanidinium-HCl and reduced thermal stability at 42°C. The ratio of turnover number to Km for D-glyceraldehyde 3-phosphate as substrate is 2.2fold lower than the value for the wild-type enzyme. The ratio of turnover number to Km for glycerone phosphate as substrate is 5fold lower than the value for the wild-type enzyme) [Kursula 2002]; D227N (mutant enzyme with reduced stability to 3.2 M guanidinium-HCl and reduced thermal stability at 42°C. The ratio of turnover number to Km for D-glyceraldehyde 3-phosphate as substrate is 3.75fold lower than the value for the wild-type enzyme. The ratio of turnover number to Km for glycerone phosphate as substrate is 3.5fold lower than the value for the wild-type enzyme) [Kursula 2002]; R191A (mutant enzyme with reduced stability to 3.2 M guanidinium-HCl and reduced thermal stability at 42°C. The ratio of turnover number to Km for D-glyceraldehyde 3-phosphate as substrate is 10.4fold lower than the value for the wild-type enzyme. The ratio of turnover number to Km for glycerone phosphate as substrate is 10.6fold lower than the value for the wild-type enzyme) [Kursula 2002]; R191S (mutant enzyme with reduced stability to 3.2 M guanidinium-HCl and reduced thermal stability at 42°C. The ratio of turnover number to Km for D-glyceraldehyde 3-phosphate as substrate is 2fold lower than the value for the wild-type enzyme. The ratio of turnover number to Km for glycerone phosphate as substrate is 6.7fold lower than the value for the wild-type enzyme) [Kursula 2002]; P168A (mutation beside catalytic residue Glu167. Mutant turnover number is 50fold reduced, Km value is 2fold reduced) [Casteleijn 2006]; E168D (catalytically inert. Dimer formation with Trypanosoma cruzi dimer interface mutant C15Acauses a drop in activity by 50%) [Zomosa-Signoret 2007]; hybrids of Trypanosoma cruzi enzyme carrying residues of the dimer interface from Trypanomsoma brucei and vice versa, and hybrids with one monomer in the enzyme dimer from Trypanosoma cruzi, and the second monomer from Trypanosoma brucei. Solvent exposure of the interfacial C15 depends predominantly on the characteristics of the adjoining monomer. Half of the activity of each monomer depends on the integrity of each of the two C15-loop3 portions of the interface [Zomosa-Signoret 2007]
Variants in Trypanosoma brucei: A178L (decrease in catalytic efficiency. Crystallization data reveal a more disordered loop-6 in the structure of unliganded A178L. Liganded structures show minimal differences to wild-type) [Alahuhta 2008a]; C14S (wild-type-like enzyme that is resistant to the action of sulfhydryl reagents methylmethane thiosulfonate and 5,5-dithiobis(2-nitrobenzoate)) [Cabrera 2008]; C14S/A69C (similar in kinetic parameters to wild-type TbTIM and the single mutant C14S. Mutant binds 50 times more 1-anilino-8-naphthalene sulfonate than wild-type and is susceptible to digestion with subtilisin) [Cabrera 2008]; C14S/A73C (greatly reduced kcat value. Mutant binds 50 times more 1-anilino-8-naphthalene sulfonate than wild-type and is susceptible to digestion with subtilisin) [Cabrera 2008]; C14S/S71C (similar in kinetic parameters to wild-type TbTIM and the single mutant C14S. Mutant binds 50 times more 1-anilino-8-naphthalene sulfonate than wild-type and is susceptible to digestion with subtilisin) [Cabrera 2008]; C14S/S79C (similar in kinetic parameters to wild-type TbTIM and the single mutant C14S. Mutant binds 50 times more 1-anilino-8-naphthalene sulfonate than wild-type and is susceptible to digestion with subtilisin) [Cabrera 2008]; introduction of mutation V233A into a monomeric enzyme variant with an engineered binding groove, m18bTIM. Mutation V233A restores the structural properties of loop-7, the binding site of a conserved water molecule between loop-7 and loop-8 and the binding site of the phosphate moiety of wild-type in the m18bTIM background. The active site of the V233A mutant can bind transition state analogs and suicide inhibitors competently, the catalytic efficiency of the V233A mutant is too low to be detected [Alahuhta 2008b]; a reporter protein fused to a Saccharomyces cerevisiae peptide containing the sequence corresponding to the 22-residue fragment, including residues K155, D158, W159, A160 and K161, of the Trypanosoma brucei TPI enzyme, is not targeted to glycosomes [Galland 2010]
Subunits in Trypanosoma brucei: dimer [Ostoa-Saloma 1997]; dimer (wild-type enzyme consists of two identical subunits that form a very tight dimer involving interactions of 32 residues of each subunit) [Borchert 1994]; monomer (1 * 26879, equilibrium sedimentation) [Hernandez-Alcantara 2002]; three-dimensional structure and peptide mapping, the residues K155, D158, W159, A160 and K16 form a continuous patch at the surface of the enzyme [Galland 2010]
Molecular weight in Trypanosoma brucei: 53300 Da (gel filtration) [Landa 1997]; 22000-25360 Da (genetically engineered monomeric enzyme form, gel filtration, sedimentation equilibrium experiments) [Borchert 1994]; 20000 Da (mutant enzyme C14T, gel filtration) [Hernandez-Alcantara 2002]; 26879 Da (1 * 26879, equilibrium sedimentation) [Hernandez-Alcantara 2002]
pH optimum in Trypanosoma brucei: 7-9.5 [Lambeir 1987]; 7-8.5 [Ostoa-Saloma 1997]; 7.4 (assay at) [Galland 2010]
pH range in Trypanosoma brucei: 6-9 (pH 6.0: about 60% of maximal activity, pH 9.0: about 50% of maximal activity) [Ostoa-Saloma 1997]
Temperature optimum in Trypanosoma brucei: 25 °C (assay at) [Galland 2010]
pH stability in Trypanosoma brucei: 6-7 (37°C, 6 h, stable. Irreversible conformational changes below and above) [Lambeir 1987]
Thermal stability in Trypanosoma brucei: 50 °C (10 min, complete loss of activity) [Landa 1997]; 42 °C (half-life of wild-type enzyme: 180 min, half-life of mutant enzyme D227N: 128 min, half-life of mutant enzyme D227A: 122 min, half-life of mutant enzyme R191S: 87 min, half-life of mutant enzyme R191A: 124 min) [Kursula 2002]
Stability in Trypanosoma brucei: no loss of activity when dialyzed extensively against 0.1 M Tris/HCl, pH 7.6, containing 1 mM dithiothreitol, 1 mM EDTA, 1 mM sodium azide and 0.2 M ammonium sulfate [Misset 1984]
Storage in Trypanosoma brucei: stable upon prolonged storage in 0.1 M Tris/HCl buffer, pH 7.6, containing 1 mM dithiothreitol, 1 mM EDTA, 1 mM sodium azide and 0.2 M ammonium sulfate [Misset 1984]
Organic solvents in Trypanosoma brucei: guanidine-HCl (3.2 M, half-life of wild-type enzyme: 30 min, half-life of mutant enzyme D227N: 20 min, half-life of mutant enzyme D227A: 15 min, half-life of mutant enzyme R191S: 8 min, half-life of mutant enzyme R191A: 19 min) [Kursula 2002]
Crystal structure in Trypanosoma brucei: mutant enzyme R191S, hanging drop vapor diffusion method, crystal structure of the R191S mutant complexed with 2-phosphoglycolate is determined at 1.65 A resolution [Kursula 2002]; mutant P168A, with and without 2-phosphoglycolate. Phosphate moiety of 2-phosphoglycolate is bound similarly as in wild-type, but interactions of the carboxylic acid moiety with the side chain of catalytic Glu167 differ [Casteleijn 2006]; mutant A178L, unliganded and in complex with 2-phosphoglycolate, to 2.2 A and 1.89 A, respectively. Monomeric mutant mlA178L, unliganded and in complex with 2-phosphoglycolate, to 2.3 A and 1.18 A, respectively. Mutation A178L favors the closed conformation of the C-terminal hinge region [Alahuhta 2008a]; monomeric enzyme variant with an engineered binding groove, m18bTIM, and the V233A mutant of this variant in complex with citrate, 2-phosphoglycolate, and glycerol 3-phosphate, to 1.89, 1.6, 2.3 and 2.0 A resolution, respectively [Alahuhta 2008b]
Cloning in Trypanosoma brucei: expression in Escherichia coli [Borchert 1993]; expressed in Escherichia coli (DE3)pLysS cells [Garcia-Torres 2011]
Purification in Trypanosoma brucei: wild-type enzyme and mutant enzymes C14A, C14P, C14S, C14T, C14V and C14G. Attempts to purify mutant enzymes C14M and C14L are unsuccessful, the enzymes exhibit a strong tendency to undergo aggregation [Hernandez-Alcantara 2002]; ammonium sulfate precipitation, Toyopearl column chromatography and SP-Sepharose column chromatography [Garcia-Torres 2011]
Renaturation in Trypanosoma brucei: protein unfolded in 3.2 M guanidinium-HCl is diluted to final concentrations of 0.32 M guanidinium-HCl, 16% recovery of wild-type enzyme after 72 h, 2.1-2.6% recovery of the mutant enzymes D227N, D227A, R191S and R191A after 72 h [Kursula 2002]
Names used in Trypanosoma brucei: TpI [Galland 2010]; Triosephosphate isomerase [Galland 2010, Garcia-Torres 2011]; TIM [Garcia-Torres 2011]

References:
[Misset 1984] Misset, O.; Opperdoes, F.R. Simultaneous purification of hexokinase, class-I fructose-bisphosphate aldolase, triosephosphate isomerase and phosphoglycerate kinase from Trypanosoma brucei (1984), Eur. J. Biochem., 144, 475-483.
[Lambeir 1987] Lambeir, A.M.; Opperdoes, F.R.; Wierenga, R.K. Kinetic properties of triose-phosphate isomerase from Trypanosoma brucei brucei (1987), Eur. J. Biochem., 168, 69-74.
[Gomez-Puyou 1995] Gomez-Puyou, A.; Saavedra-Lira, E.; Becker, I.; Zubillaga, R.A.; Rojo-Dominguez, A.; Perez-Montfort, R. Using evolutionary changes to achieve species-specific inhibition of enzyme action - studies with triosephosphate isomerase (1995), Curr. Biol., 2, 847-855.
[Henze 1994] Henze, K.; Scharrenberger, C.; Kellermann, J.; Martin, W. Chloroplast and cytosolic triosephosphate isomerases from spinach: purification, microsequencing and cDNA cloning of the chloroplast enzyme (1994), Plant Mol. Biol., 26, 1961-1973.
[Noble 1993] Noble, M.E.M.; Zeelen, J.P.; Wierenga, R.K. Structures of the "open" and "closed" state of trypanosomal triosephosphate isomerase, as observed in a new crystal form: implications for the reaction mechanism (1993), Proteins Struct. Funct. Genet., 16, 311-326.
[Borchert 1993] Borchert, T.V.; Pratt, K.; Zeelen, J.P.; Callens, M.; Noble, M.E.M.; Opperdoes, F.R.; Michels, P.A.M.; Wierenga, R.K. Overexpression of trypanosomal triosephosphate isomerase in Escherichia coli and characterisation of a dimer-interface mutant (1993), Eur. J. Biochem., 211, 703-710.
[Kuntz 1992] Kuntz, D.A.; Osowski, R.; Schudok, M.; Wierenga, R.K.; Muller, K.; Kessler, H.; Opperdoes, F.R. Inhibition of triosephosphate isomerase from Trypanosoma brucei wirth cyclic hexapeptides (1992), Eur. J. Biochem., 207, 441-447.
[Landa 1997] Landa, A.; Rojo-Dominguez, A.; Jimenez, L.; Fernandez-Velasco, D.A. Sequencing, expression and properties of triosephosphate isomerase from Entamoeba histolytica (1997), Eur. J. Biochem., 247, 348-355.
[Ostoa-Saloma 1997] Ostoa-Saloma, P.; Garza-Ramos, G.; Ramirez, J.; Becker, I.; Berzunza, M.; Landa, A.; Gomez-Puyou, A.; Tuena de Gomez-Puyou, M.; Perez-Montfort, R. Cloning, expression, purification and characterization of triosephosphate isomerase from Trypanosoma cruzi (1997), Eur. J. Biochem., 244, 700-705.
[Borchert 1994] Borchert, T.V.; Abagyan, R.; Jaenicke, R.; Wierenga, R.K. Design, creation, and characterization of a stable, monomeric triosephosphate isomerase (1994), Proc. Natl. Acad. Sci. USA, 91, 1515-1518.
[Hernandez-Alcantara 2002] Hernandez-Alcantara, G.; Garza-Ramos, G.; Hernandez, G.M.; Gomez-Puyou, A.; Perez-Montfort, R. Catalysis and stability of triosephosphate isomerase from Trypanosoma brucei with different residues at position 14 of the dimer interface. Characterization of a catalytically competent monomeric enzyme (2002), Biochemistry, 41, 4230-4238.
[Kursula 2002] Kursula, I.; Partanen, S.; Lambeir, A.M.; Wierenga, R.K. The importance of the conserved Arg191-Asp227 salt bridge of triosephosphate isomerase for folding, stability, and catalysis (2002), FEBS Lett., 518, 39-42.
[Casteleijn 2006] Casteleijn, M.G.; Alahuhta, M.; Groebel, K.; El-Sayed, I.; Augustyns, K.; Lambeir, A.M.; Neubauer, P.; Wierenga, R.K. Functional role of the conserved active site proline of triosephosphate isomerase (2006), Biochemistry, 45, 15483-15494.
[Olivares-Illana 2006] Olivares-Illana, V.; Perez-Montfort, R.; Lopez-Calahorra, F.; Costas, M.; Rodriguez-Romero, A.; Tuena de Gomez-Puyou, M.; Gomez Puyou, A. Structural differences in triosephosphate isomerase from different species and discovery of a multitrypanosomatid inhibitor (2006), Biochemistry, 45, 2556-2560.
[Zomosa-Signoret 2007] Zomosa-Signoret, V.; Aguirre-Lopez, B.; Hernandez-Alcantara, G.; Perez-Montfort, R.; Tuena de Gomez-Puyou, M.; Gomez-Puyou, A. Crosstalk between the subunits of the homodimeric enzyme triosephosphate isomerase (2007), Proteins Struct. Funct. Bioinform., 67, 75-83.
[Alahuhta 2008a] Alahuhta, M.; Casteleijn, M.G.; Neubauer, P.; Wierenga, R.K. Structural studies show that the A178L mutation in the C-terminal hinge of the catalytic loop-6 of triosephosphate isomerase (TIM) induces a closed-like conformation in dimeric and monomeric TIM (2008), Acta Crystallogr. Sect. D, 64, 178-188.
[Cabrera 2008] Cabrera, N.; Hernandez-Alcantara, G.; Mendoza-Hernandez, G.; Gomez-Puyou, A.; Perez-Montfort, R. Key residues of loop 3 in the interaction with the interface residue at position 14 in triosephosphate isomerase from Trypanosoma brucei (2008), Biochemistry, 47, 3499-3506.
[Alahuhta 2008b] Alahuhta, M.; Salin, M.; Casteleijn, M.G.; Kemmer, C.; El-Sayed, I.; Augustyns, K.; Neubauer, P.; Wierenga, R.K. Structure-based protein engineering efforts with a monomeric TIM variant: the importance of a single point mutation for generating an active site with suitable binding properties (2008), Protein Eng. Des. Sel., 21, 257-266.
[Galland 2010] Galland, N.; de Walque, S.; Voncken, F.G.; Verlinde, C.L.; Michels, P.A. An internal sequence targets Trypanosoma brucei triosephosphate isomerase to glycosomes (2010), Mol. Biochem. Parasitol., 171, 45-49.
[Garcia-Torres 2011] Garcia-Torres, I.; Cabrera, N.; Torres-Larios, A.; Rodriguez-Bolanos, M.; Diaz-Mazariegos, S.; Gomez-Puyou, A.; Perez-Montfort, R. Identification of amino acids that account for long-range interactions in two triosephosphate isomerases from pathogenic trypanosomes (2011), PLoS ONE, 6, e18791.